bisphenol A
Caenorhabditis elegans, Comparative Toxicogenomics Database, MeSH C006780

Bisphenol A results in increased expression of mRNA:
- cep-1, ctl-2, cyp-35A2, hsp-16.1, hsp-16.48, mtl-2, sod-1, sod-3, vit-2, vit-6 (PMID 26561446)
- C40H1.8, dsbn-1, K08E4.2, nsph-3.2, sgca-1, ugt-36, Y65B4BR.1 (PMID 27472198)
- strt-7, cert-1, strl-1, tag-340 (PMID 31445225)
- ape-1, daf-12, hsp-16.2 (PMID 26748796)
- erm-1, nfm-1, pkc-3 (PMID 37332356)
- gpx-4, hus-1 (PMID 31852725)
- chk-1 (PMID 21059909)

Bisphenol A results in decreased expression of mRNA:
- age-1, ape-1, cyp-35A2, daf-12, mtl-1, vit-2, vit-6 (PMID 27085314)
- cat-1, cat-4, dat-1, mod-1, mod-5, ser-1, tph-1 (PMID 36758510)
- act-5, clc-2, hsp-16.1, hsp-16.2, hsp-16.41, hsp-16.48 (PMID 37332356)
- atl-1, gpx-3, rad-50, srlf-37, ttr-44, Y111B2A.1 (PMID 27472198)
- mre-11, mrt-2, rad-54.L (PMID 21059909)

Bisphenol A results in increased expression of protein:
- cyp-34A9, hsp-16.2, hsp-3, hsp-4, hsp-70, skn-1, sod-1, sod-4 (PMID 29621162)
- atl-1, rad-51 (PMID 21059909)
- sod-3 (PMID 36758510)

Bisphenol A affects the expression of mRNA:
- age-1, ape-1, daf-12, hsp-16.2, hsp-90, mtl-1 (PMID 26561446)
- ctl-2 (PMID 26748796)

Bisphenol A results in decreased expression of protein:
- dat-1, gst-4, tph-1 (PMID 36758510)

Bisphenol A affects the expression of protein:
- sur-5, unc-47 (PMID 36758510)

Bisphenol A results in increased activity of protein:
- cep-1 (PMID 21059909)

Bisphenol A results in decreased phosphorylation of protein:
- CHEK1 (PMID 31852725)

Bisphenol A results in increased expression of protein modified form:
- chk-1 (PMID 27472198)

Bisphenol A results in increased phosphorylation of protein:
- chk-1 (PMID 21059909)

Bisphenol A affects the activity of protein:
- syp-1 (PMID 27472198)

Interactions in context:
- [bushen huoxue co-treated with bisphenol A] results in increased expression of ABTS-4 mRNA (PMID 37332356)
- bushen huoxue inhibits the reaction [bisphenol A results in decreased expression of ACT-5 mRNA] (PMID 37332356)
- HSP-16.2 protein affects the reaction [bushen huoxue inhibits the reaction [bisphenol A results in decreased expression of ACT-5 mRNA]] (PMID 37332356)
- Cholesterol inhibits the reaction [bisphenol A results in increased expression of C06H2.2 mRNA] (PMID 31445225)
- bushen huoxue inhibits the reaction [bisphenol A results in decreased expression of CLC-2 mRNA] (PMID 37332356)
- HSP-16.2 protein affects the reaction [bushen huoxue inhibits the reaction [bisphenol A results in decreased expression of CLC-2 mRNA]] (PMID 37332356)
- COL-121 protein mutant form results in increased susceptibility to bisphenol A (PMID 15680404)
- [bushen huoxue co-treated with bisphenol A] results in increased expression of DLG-1 mRNA (PMID 37332356)
- bushen huoxue inhibits the reaction [bisphenol A results in decreased expression of HSP-16.1 mRNA] (PMID 37332356)
- bushen huoxue inhibits the reaction [bisphenol A results in decreased expression of HSP-16.2 mRNA] (PMID 37332356)
- HSP-16.2 protein affects the reaction [[bushen huoxue co-treated with bisphenol A] results in increased expression of IFB-2 mRNA] (PMID 37332356)
- bushen huoxue inhibits the reaction [bisphenol A results in decreased expression of HSP-16.41 mRNA] (PMID 37332356)
- bushen huoxue inhibits the reaction [bisphenol A results in decreased expression of HSP-16.48 mRNA] (PMID 37332356)
- [bushen huoxue co-treated with bisphenol A] results in increased expression of IFB-2 mRNA (PMID 37332356)
- SSU-1 protein results in increased sulfation of bisphenol A (PMID 16567400)
- Cholesterol inhibits the reaction [bisphenol A results in increased expression of STRL-1 mRNA] (PMID 31445225)

Effects on cell and tissue processes:
- bisphenol A results in increased apoptotic process, in Germ Cells (PMID 26748796, 31852725)
- bisphenol A results in increased apoptotic process, in Gonads, Cell Nucleus (PMID 31445225)
- bisphenol A results in increased apoptotic process, in Gonads (PMID 37332356)
- bushen huoxue inhibits the reaction [bisphenol A results in increased apoptotic process], in Gonads (PMID 37332356)
- Cholesterol inhibits the reaction [bisphenol A results in increased apoptotic process], in Gonads, Cell Nucleus (PMID 31445225)
- coenzyme Q10 inhibits the reaction [bisphenol A results in increased apoptotic process], in Germ Cells (PMID 31852725)
- bisphenol A results in decreased cellular respiration, in Embryo, Nonmammalian, Mitochondria (PMID 34474090)
- bisphenol A affects cellular response to heat (PMID 37332356)
- bushen huoxue inhibits the reaction [bisphenol A affects cellular response to heat] (PMID 37332356)
- GLP-1 mutant form inhibits the reaction [bushen huoxue inhibits the reaction [bisphenol A affects cellular response to heat]] (PMID 37332356)
- HSF-1 mutant form inhibits the reaction [bushen huoxue inhibits the reaction [bisphenol A affects cellular response to heat]] (PMID 37332356)
- HSP-16.2 protein affects the reaction [bushen huoxue inhibits the reaction [bisphenol A affects cellular response to heat]] (PMID 37332356)
- bisphenol A results in decreased cholesterol biosynthetic process, in Mitochondria (PMID 31445225)
- bisphenol A results in increased cholesterol biosynthetic process, in Intracellular Space (PMID 31445225)
- bisphenol A results in decreased determination of adult lifespan (PMID 34474090, 36758510)
- [bisphenol A affects meiotic cell cycle process involved in oocyte maturation] which results in decreased diakinesis, in Gonads, Oocytes (PMID 37332356)
- bisphenol A results in decreased embryo development ending in birth or egg hatching, in Embryo, Nonmammalian (PMID 31445225)
- Cholesterol inhibits the reaction [bisphenol A results in decreased embryo development ending in birth or egg hatching], in Embryo, Nonmammalian (PMID 31445225)
- bisphenol A results in decreased growth, in Body Regions (PMID 36758510, 36923443)
- BLI-1 mutant form promotes the reaction [bisphenol A results in decreased growth], in Body Regions (PMID 36923443)
- [bisphenol A affects reproduction] which results in decreased hatching, in Ovum (PMID 36923443)
- bisphenol A results in decreased hatching, in Ovum (PMID 36923443)
- BLI-1 mutant form promotes the reaction [bisphenol A results in decreased hatching], in Ovum (PMID 36923443)
- bisphenol A results in decreased homologous chromosome pairing at meiosis, in Gonads, Germ Cells, Chromosomes (PMID 27472198)
- bisphenol A affects intestinal epithelial structure maintenance, in Intestines (PMID 37332356)
- [bisphenol A affects intestinal epithelial structure maintenance] which results in increased secretion of brilliant blue, in Intestines (PMID 37332356)
- bushen huoxue inhibits the reaction [[bisphenol A affects intestinal epithelial structure maintenance] which results in increased secretion of brilliant blue], in Intestines (PMID 37332356)
- bisphenol A affects larval locomotory behavior, in Embryo, Nonmammalian (PMID 34474090)
- bisphenol A affects meiotic cell cycle process, in Germ Cells (PMID 31852725)
- [bisphenol A affects meiotic cell cycle process] which affects meiotic DNA repair synthesis, in Germ Cells (PMID 31852725)
- coenzyme Q10 inhibits the reaction [[bisphenol A affects meiotic cell cycle process] which affects meiotic DNA repair synthesis], in Germ Cells (PMID 31852725)
- bisphenol A affects meiotic cell cycle process involved in oocyte maturation, in Gonads, Oocytes (PMID 37332356)
- bisphenol A inhibits the reaction [Cholesterol affects the reaction [STRL-1 protein affects meiotic cell cycle process involved in oocyte maturation]], in Gonads, Cell Nucleus (PMID 31445225)
- bisphenol A results in decreased meiotic cell cycle process involved in oocyte maturation, in Gonads, Cell Nucleus (PMID 31445225)
- bushen huoxue inhibits the reaction [bisphenol A affects meiotic cell cycle process involved in oocyte maturation], in Gonads, Oocytes (PMID 37332356)
- Cholesterol inhibits the reaction [bisphenol A results in decreased meiotic cell cycle process involved in oocyte maturation], in Gonads, Cell Nucleus (PMID 31445225)
- bisphenol A affects meiotic chromosome separation (PMID 30763314)
- bisphenol A results in decreased mitochondrion organization, in Embryo, Nonmammalian, Mitochondria (PMID 34474090)
- bisphenol A affects mitotic cell cycle process, in Embryo, Nonmammalian (PMID 31852725)
- coenzyme Q10 inhibits the reaction [bisphenol A affects mitotic cell cycle process], in Embryo, Nonmammalian (PMID 31852725)
- bisphenol A affects mitotic metaphase plate congression, in Embryo, Nonmammalian (PMID 31852725)
- coenzyme Q10 inhibits the reaction [bisphenol A affects mitotic metaphase plate congression], in Embryo, Nonmammalian (PMID 31852725)
- bisphenol A affects multicellular organismal locomotion, in Body Regions (PMID 36758510)
- epigallocatechin gallate inhibits the reaction [bisphenol A affects multicellular organismal locomotion], in Body Regions (PMID 36758510)
- bisphenol A results in decreased multicellular organism growth, in Embryo, Nonmammalian (PMID 34474090)
- bisphenol A results in decreased multicellular organism reproduction (PMID 37332356)
- bisphenol A results in increased multicellular organism reproduction, in Genitalia (PMID 29621162)
- bushen huoxue inhibits the reaction [bisphenol A results in decreased multicellular organism reproduction] (PMID 37332356)
- HSP-16.2 protein affects the reaction [bushen huoxue inhibits the reaction [bisphenol A results in decreased multicellular organism reproduction]] (PMID 37332356)
- bisphenol A results in increased negative regulation of brood size (PMID 31445225)
- bisphenol A results in increased negative regulation of brood size, in Embryo, Nonmammalian (PMID 34474090)
- Cholesterol inhibits the reaction [bisphenol A results in increased negative regulation of brood size] (PMID 31445225)
- bisphenol A results in decreased nematode larval development, in Embryo, Nonmammalian (PMID 34474090)
- bisphenol A results in decreased parturition (PMID 31445225)
- Cholesterol inhibits the reaction [bisphenol A results in decreased parturition] (PMID 31445225)
- bisphenol A results in increased positive regulation of apoptotic process, in Gonads, Germ Cells (PMID 27472198)
- CEP-1 gene mutant form inhibits the reaction [bisphenol A results in increased positive regulation of apoptotic process], in Gonads, Germ Cells (PMID 27472198)
- CHK-1 gene mutant form inhibits the reaction [bisphenol A results in increased positive regulation of apoptotic process], in Gonads, Germ Cells (PMID 27472198)
- CLK-2 gene mutant form inhibits the reaction [bisphenol A results in increased positive regulation of apoptotic process], in Gonads, Germ Cells (PMID 27472198)
- HUS-1 gene mutant form inhibits the reaction [bisphenol A results in increased positive regulation of apoptotic process], in Gonads, Germ Cells (PMID 27472198)
- SPO-11 gene mutant form inhibits the reaction [bisphenol A results in increased positive regulation of apoptotic process], in Gonads, Germ Cells (PMID 27472198)
- bisphenol A results in decreased positive regulation of chromosome condensation, in Gonads, Germ Cells, Chromosomes (PMID 27472198)
- bisphenol A results in increased positive regulation of DNA damage checkpoint, in Gonads, Germ Cells, Cell Nucleus (PMID 27472198)
- bisphenol A results in increased positive regulation of lipid storage, in Body Regions (PMID 29621162)
- bisphenol A results in increased positive regulation of multicellular organism growth, in Body Regions (PMID 29621162)
- bisphenol A results in decreased positive regulation of organ growth, in Gonads (PMID 27472198)
- bisphenol A affects post-embryonic body morphogenesis, in Vulva (PMID 34474090)
- bisphenol A affects reactive oxygen species metabolic process, in Intestines (PMID 37332356)
- bisphenol A affects reactive oxygen species metabolic process (PMID 36758510)
- [bisphenol A affects reactive oxygen species metabolic process] which affects the abundance of Reactive Oxygen Species (PMID 36758510)
- [bisphenol A affects reactive oxygen species metabolic process] which results in increased abundance of Reactive Oxygen Species, in Intestines (PMID 37332356)
- bushen huoxue inhibits the reaction [[bisphenol A affects reactive oxygen species metabolic process] which results in increased abundance of Reactive Oxygen Species], in Intestines (PMID 37332356)
- epigallocatechin gallate affects the reaction [[bisphenol A affects reactive oxygen species metabolic process] which affects the abundance of Reactive Oxygen Species] (PMID 36758510)
- HSP-16.2 protein affects the reaction [bushen huoxue inhibits the reaction [[bisphenol A affects reactive oxygen species metabolic process] which results in increased abundance of Reactive Oxygen Species]], in Intestines (PMID 37332356)
- bisphenol A affects regulation of brood size (PMID 31852725)
- coenzyme Q10 inhibits the reaction [bisphenol A affects regulation of brood size] (PMID 31852725)
- bisphenol A affects regulation of mitochondrial membrane potential, in Embryo, Nonmammalian, Mitochondria (PMID 34474090)
- bisphenol A affects regulation of mitochondrial membrane potential, in Gonads, Mitochondria (PMID 31852725)
- coenzyme Q10 inhibits the reaction [bisphenol A affects regulation of mitochondrial membrane potential], in Gonads, Mitochondria (PMID 31852725)
- bisphenol A affects reproduction (PMID 36923443)
- BLI-1 mutant form promotes the reaction [bisphenol A affects reproduction] (PMID 36923443)
- bisphenol A results in increased response to heat, in Embryo, Nonmammalian (PMID 34474090)
- bisphenol A results in decreased response to oxidative stress, in Embryo, Nonmammalian (PMID 34474090)
- [bisphenol A results in decreased response to oxidative stress] which results in decreased susceptibility to Hydrogen Peroxide, in Embryo, Nonmammalian (PMID 34474090)
- bisphenol A affects thigmotaxis, in Body Regions (PMID 36923443)
- BLI-1 mutant form promotes the reaction [bisphenol A affects thigmotaxis], in Body Regions (PMID 36923443)
